PTPRG (Homo sapiens): relations recorded in HumanCyc
The pairs below are inferred automatically from reactions and complexes. Any citations are for those, not for the pair itself.

PTPRG catalyses a step that precedes the step catalysed by SELENOO [PMID 30270044]; TPST1 [PMID 9501187]; TPST2.